Candidate Homo sapiens genes, from OCR of the figure and alias matching: BCR, PTEN, SYK, TRAF3, TRAF2, PDK1, TSC2, RELB, CCND1, CDK2, MDM2, ATM

Caption: Major pathogenic lesions in MCL. The B-cell receptor (BCR) signaling pathway is initiated through the phosphorylation of coreceptors Igα (CD79α) and Igβ (CD79β), which recruits spleen tyrosine kinase (SYK). In turn, SYK phosphorylates several downstream kinases, including Bruton’s tyrosine kinase (BTK) and phosphoinositide kinase-3 (PI3K). PI3K phosphorylates phosphatidylinositol-4,5-bisphosphate (PIP2) on the plasma membrane to generate the second messenger, phosphatidylinositol-3,4,5-trisphosphate (PIP3). PI3K phosphorylates phosphoinositide-dependent kinase 1 (PDK1) and the serine/threonine kinase AKT (Thr308), which activates the mammalian target of rapamycin (mTOR) and nuclear factor-κB (NF-κB) by inactivating the TSC1/2 inhibitor and by activating the inhibitor of nuclear factor-κB kinase (IKK), respectively. B-cell activating factor belonging to the TNF family (BAFF) receptor signaling cross-talks with BCR and activates NF-κB. NF-κB transcription factors form heterodimers and homodimers to activate the transcription of genes involved in cell survival, proliferation, and apoptosis. Several steps in these signaling pathways are altered in MCL. Blue symbols indicate inactivated or downregulated molecules in MCL; green symbols indicate activated or overexpressed molecules in MCL. Arrows indicate activating connections, and lines indicate inhibitory effects
Paper: Potential effects of CRM1 inhibition in mantle cell lymphoma. Ke-Jie Zhang, et al. Chin J Cancer Res. 2012 Dec;24(4):374-387. PMC3551337, F2
Pathway figure: Major pathogenic lesions in MCL
